Proteasomal Pup-dependent pathway in Mycobacterium bovis (strain BCG / Pasteur 1173P2)

Class: Protein degradation

Member: Proteasome-associated ATPase, gene mpa (BCG_2132c), UniProt A1KKF8
  Function: ATPase which is responsible for recognizing, binding, unfolding and translocation of pupylated proteins into the bacterial 20S proteasome core particle. May be essential for opening the gate of the 20S proteasome via an interaction with its C-terminus, thereby allowing substrate entry and access to the site of proteolysis. Thus, the C-termini of the proteasomal ATPase may function like a 'key in a lock' to induce gate opening and therefore regulate proteolysis.
  Evidence for the pathway: by sequence model
Member: Pup--protein ligase, gene pafA (BCG_2117c), UniProt A1KKE3, EC 6.3.1.19
  ATP + [prokaryotic ubiquitin-like protein]-L-glutamate + [protein]-L-lysine = ADP + phosphate + N(6)-([prokaryotic ubiquitin-like protein]-gamma-L-glutamyl)-[protein]-L-lysine.
  Function: Catalyzes the covalent attachment of the prokaryotic ubiquitin-like protein modifier Pup to the proteasomal substrate proteins, thereby targeting them for proteasomal degradation. This tagging system is termed pupylation. The ligation reaction involves the side-chain carboxylate of the C-terminal glutamate of Pup and the side-chain amino group of a substrate lysine.
  Evidence for the pathway: by sequence model
Member: Proteasome subunit alpha, gene prcA (BCG_2126c), UniProt A1KKF2
  Regulation: The formation of the proteasomal ATPase ARC-20S proteasome complex, likely via the docking of the C-termini of ARC into the intersubunit pockets in the alpha-rings, may trigger opening of the gate for substrate entry. Interconversion between the open-gate and close-gate conformations leads to a dynamic regulation of the 20S proteasome proteolysis activity.
  Location: Cytoplasm
  Function: Component of the proteasome core, a large protease complex with broad specificity involved in protein degradation.
  Evidence for the pathway: by sequence model
Member: Proteasome subunit beta, gene prcB (BCG_2127c), UniProt A1KKF3, EC 3.4.25.1
  Cleavage of peptide bonds with very broad specificity.
  Regulation: The formation of the proteasomal ATPase ARC-20S proteasome complex, likely via the docking of the C-termini of ARC into the intersubunit pockets in the alpha-rings, may trigger opening of the gate for substrate entry. Interconversion between the open-gate and close-gate conformations leads to a dynamic regulation of the 20S proteasome proteolysis activity.
  Location: Cytoplasm
  Evidence for the pathway: by sequence model
Member: Prokaryotic ubiquitin-like protein Pup, gene pup (BCG_2128c), UniProt A1KKF4
  Function: Protein modifier that is covalently attached to lysine residues of substrate proteins, thereby targeting them for proteasomal degradation. The tagging system is termed pupylation.
  Evidence for the pathway: by sequence model
